Ligand: ziprasidone
Type: synthetic organic, approved drug

Targets:
1. 5-HT1A receptor [HTR1A] (agonist, partial agonist; pKi 7.9-8.9; human; PMID 9760039, 8935801)
2. 5-HT1B receptor [HTR1B] (agonist, full agonist; pKi 8.3; human; PMID 8935801)
3. 5-HT1D receptor [HTR1D] (agonist, full agonist; pKi 9.0; human; PMID 8935801)
4. 5-ht1e receptor [HTR1E] (agonist, full agonist; pKi 6.4; human; PMID 8935801)
5. 5-HT2A receptor [HTR2A] (antagonist; pKi 8.8-9.5; human; PMID 8935801, 12629531, 12176106, 18308814)
6. 5-HT2C receptor [HTR2C] (antagonist, inverse agonist; pKi 7.9-9.0; human; PMID 12629531, 10991983, 18308814)
7. 5-HT7 receptor [HTR7] (antagonist, inverse agonist; pKi 8.4; human; PMID 15821958)
8. D2 receptor [DRD2] (antagonist; pKi 8.6; human; PMID 9430133)
9. H1 receptor [HRH1] (antagonist; pKi 7.4-7.8; human; PMID 8935801, 12629531)
10. NET [Slc6a2] (inhibitor, inhibition; pKi 7.3; rat; PMID 18595716)
11. SERT [SLC6A4] (inhibitor, inhibition; pKi 7.3; human)